# References for The Non-Viral Gene Therapy using Membrane-active Peptide (NVGT-MP) Family (TC 1.D.265)

Ferrer-Miralles, N., E. Vázquez, and A. Villaverde. (2008). Membrane-active peptides for non-viral gene therapy: making the safest easier. Trends Biotechnol 26: 267-275.